TTC3 (Homo sapiens): relations recorded in Comparative Toxicogenomics Database
Pathway Commons computed the links between genes from records about chemicals. Many just mean that two genes share a chemical or a treatment in the cited papers.

TTC3 has its expression controlled by NOG [PMID 27188386].
TTC3 is affected by 3-methylcholanthrene [PMID 20348232]; 5-aza-2'-deoxycytidine [PMID 23300844]; Aflatoxin B2 alpha [PMID 30157460]; CGP 52608 [PMID 28238834]; Delta(9)-tetrahydrocannabinol [PMID 16597638]; FR900359 [PMID 37730182]; N(alpha)-methyl-L-tryptophan [PMID 31054353]; Resveratrol [PMID 23557933]; Selenium [PMID 19244175]; Vincristine [PMID 23649840]; Vitamin E [PMID 19244175]; aflatoxin B1 [PMID 27153756, 30157460]; all-trans-retinoic acid [PMID 15498508, 21934132, 33167477]; aristolochic acid A [PMID 33212167]; benzo[a]pyrene [PMID 30157460]; benzo[a]pyrene diol epoxide I [PMID 20018196]; bisphenol A [PMID 25181051, 30903817, 32145629, 33670352, 37894381]; butanal [PMID 26079696]; cisplatin [PMID 21858171, 23300844]; cobalt dichloride [PMID 19320972]; copper(II) sulfate [PMID 19549813]; cyclosporin A [PMID 25562108]; disodium selenite [PMID 18175754]; diuron [PMID 21551480, 35967413]; dorsomorphin [PMID 27188386].
TTC3 is affected by doxorubicin [PMID 29803840]; formaldehyde [PMID 16111024, 23649840]; geldanamycin [PMID 26705709]; hydrogen peroxide [PMID 18951874]; methylmercury chloride [PMID 19465457, 26272509]; paracetamol [PMID 21420995]; phenobarbital [PMID 19159669]; piroxicam [PMID 21858171]; tamibarotene [PMID 15498508]; tert-butyl hydroperoxide [PMID 15336504]; testosterone enanthate [PMID 17440010]; theophylline [PMID 18951874]; torcetrapib [PMID 23228038]; trichostatin A [PMID 24935251, 26272509, 27188386]; valproic acid [PMID 23179753, 24849673, 24935251, 26272509, 27188386, 28001369]; vorinostat [PMID 27188386].
TTC3 is in a complex with AHR; RORA.